Organism: Homo sapiens
Source: CollecTRI
Content: signed transcription factor to target gene interactions collected from curated and text-mined resources

Targets with no sign in the literature, counted as activated by default (1):
- FSHB (follicle stimulating hormone subunit beta): ExTRI; PMID 18981223

Transcription factor: ZNF14 (zinc finger protein 14)
